Transcription factor SMP1 (SMP1, YBR182C, UniProt P38128)

Organism: Saccharomyces cerevisiae S288C
General function: transcription, DNA-templated
Specific function: Transcription factor that controls part of the HOG1-mediated osmostress responses. Binds to the DNA sequence 5'-ACTACTA[TA](4)TAG-3'. Does not appear to function in the MPK1 pathway.

Pathways
Stress-activated signalling pathways: high osmolarity test 1 (PW002773)

Gene Ontology
Function: sequence-specific DNA binding; nucleus; cytoplasm; transcription factor activity, sequence-specific DNA binding; transcription, DNA-templated; positive regulation of transcription from RNA polymerase II promoter in response to osmotic stress; DNA binding, bending